A biochemical reaction

Equation
Butane + NADH + H+ + Oxygen <=> 1-Butanol + NAD+ + H2O

Compounds
H2O (C00001, H2O)
NAD+ (C00003, C21H28N7O14P2)
NADH (C00004, C21H29N7O14P2)
Oxygen (C00007, O2)
H+ (C00080, H)
1-Butanol (C06142, C4H10O)
Butane (C21390, C4H10)

Substrate-product pairs
1-Butanol / Butane (RC00797)

Pathways
Butanoate metabolism (map00650)
Metabolic pathways (map01100)
Microbial metabolism in diverse environments (map01120)
Degradation of aromatic compounds (map01220)

Name of this reaction: butane,NADH:oxygen oxidoreductase
KEGG reaction R11448

Enzymes
butane monooxygenase (soluble) (EC 1.14.13.230)

Orthologs
butane monooxygenase alpha subunit (bmoX, K21317)
butane monooxygenase beta subunit (bmoY, K21318)
butane monooxygenase gamma subunit (bmoZ, K21319)
butane monooxygenase reductase (bmoC, K21320)
butane monooxygenase regulatory protein (bmoB, K21321)
butane monooxygenase hypothetical assembly protein (bmoD, K21322)

Cross-references
RHEA: 50003
